Bordetella bronchiseptica (SBML model, repository sybila/bn-ck-analysis)

Publication: PMID 22253585

Co-infections alter the host immune response but how the systemic and local processes at the site of infection interact is still unclear. The majority of studies on co-infections concentrate on one of the infecting species, an immune function or group of cells and often focus on the initial phase of the infection. Here, we used a combination of experiments and mathematical modelling to investigate the network of immune responses against single and co-infections with the respiratory bacterium Bordetella bronchiseptica and the gastrointestinal helminth Trichostrongylus retortaeformis. Our goal was to identify representative mediators and functions that could capture the essence of the host immune response as a whole, and to assess how their relative contribution dynamically changed over time and between single and co-infected individuals. Network-based discrete dynamic models of single infections were built using current knowledge of bacterial and helminth immunology; the two single infection models were combined into a co-infection model that was then verified by our empirical findings. Simulations showed that a T helper cell mediated antibody and neutrophil response led to phagocytosis and clearance of B. bronchiseptica from the lungs. This was consistent in single and co-infection with no significant delay induced by the helminth. In contrast, T. retortaeformis intensity decreased faster when co-infected with the bacterium. Simulations suggested that the robust recruitment of neutrophils in the co-infection, added to the activation of IgG and eosinophil driven reduction of larvae, which also played an important role in single infection, contributed to this fast clearance. Perturbation analysis of the models, through the knockout of individual nodes (immune cells), identified the cells critical to parasite persistence and clearance both in single and co-infections. Our integrated approach captured the within-host immuno-dynamics of bacteria-helminth infection and identified key components that can be crucial for explaining individual variability between single and co-infections in natural populations.

Compartments: cytosol

Species
- TTSSI: symbol S_1; initial 0; levels 0-1. Type three secretion system in the lungs (mouse)
- Th1I: symbol S_2; initial 0; levels 0-1. T helper cells subtype I in lungs/small intestine (mouse)
- Th1II: symbol S_3; initial 0; levels 0-1. T helper cells subtype I in systemic compartment (mouse)
- PH: symbol S_4; initial 0; levels 0-1. Represents pH Phagocytosis (mouse) in coninfection for more info: http://www.ncbi.nlm.nih.gov/mesh/68010587 PH protein in the Drosophila segmentation model (2013)
- IL12I: symbol S_5; initial 0; levels 0-1. Interleukin 12 in lungs/intestine (mouse)
- IL10II: symbol S_6; initial 0; levels 0-1. Interleukin 10 in systemic compartment (mouse) UniProt AccessionID: P18893
- AgAb: symbol S_7; initial 0; levels 0-1. Antigen-antibody complexes
- Oag: symbol S_8; initial 0; levels 0-1. O-antigen (mouse) for more info: http://www.ncbi.nlm.nih.gov/mesh/68019081
- PIC: symbol S_9; initial 0; levels 0-1. Pro-inflammatory cytokines (mouse) for more info: http://www.ncbi.nlm.nih.gov/mesh/68016207
- IgA: symbol S_10; initial 0; levels 0-1. Antibody A (mouse)
- TTSSII: symbol S_11; initial 0; levels 0-1. Type three secretion system in systemic compartment (mouse)
- Th2II: symbol S_12; initial 0; levels 0-1. Th2 cells in systemic compartment (mouse) for more info: http://www.ncbi.nlm.nih.gov/mesh/68018418
- BC: symbol S_13; initial 0; levels 0-1. B-Lymphocytes. See link: http://www.ncbi.nlm.nih.gov/mesh/68001402
- MPI: symbol S_14; initial 0; levels 0-1. Macrophages in the lungs (mouse) for more info: http://www.ncbi.nlm.nih.gov/mesh/68008264
- DCI: symbol S_15; initial 0; levels 0-1. Dendritic cells in lungs/small intestine, for more info: http://www.ncbi.nlm.nih.gov/mesh/68003713
- AP: symbol S_16; initial 0; levels 0-1. Activated phagocytes
- Th2I: symbol S_17; initial 0; levels 0-1. Th2 cells in lungs/small intestine (mouse)
- IgG: symbol S_18; initial 0; levels 0-1. Antibody G (mouse)
- IFNgI: symbol S_19; initial 0; levels 0-1. Interferon gamma in lungs/small intestine (mouse)
- IL4II: symbol S_20; initial 0; levels 0-1. Interleukin 4 in systemic compartment (mouse) UniProt AccessionID: P07750
- TrI: symbol S_21; initial 0; levels 0-1. T regulatory cells in lungs/small intestine (mouse) for more info: http://www.ncbi.nlm.nih.gov/mesh/68050378
- C: symbol S_22; initial 0; levels 0-1. Complement cascade for more info: http://www.ncbi.nlm.nih.gov/mesh/?term=complement+cascade
- IL4I: symbol S_23; initial 0; levels 0-1. Interleukin 4 in the small intestines/lungs (mouse) UniProt AccessionID: P07750
- Bb: symbol S_24; initial 0; levels 0-1. respiratory bacterium Bordetella bronchiseptica
- NE: symbol S_25; initial 0; levels 0-1. Recruited neutrophils (mouse) for more info: http://www.ncbi.nlm.nih.gov/mesh/68009504
- DCII: symbol S_26; initial 0; levels 0-1. Dendritic cells in the systemic compartment, more info: http://www.ncbi.nlm.nih.gov/mesh/68003713
- DP: symbol S_27; initial 0; levels 0-1. Referred to as DNE (dead neutrophils) in Thakar et. al paper
- T0: symbol S_28; initial 0; levels 0-1. Naive T cells (mouse)
- IL12II: symbol S_29; initial 0; levels 0-1. Interleukin 12 in systemic compartment (mouse)
- IFNgII: symbol S_30; initial 0; levels 0-1. Interferon gamma in systemic compartment (mouse) more info: http://www.ncbi.nlm.nih.gov/mesh/68007371
- TrII: symbol S_31; initial 0; levels 0-1. T regulatory cells in systemic compartment (mouse) for more info: http://www.ncbi.nlm.nih.gov/mesh/68050378
- IL10I: symbol S_32; initial 0; levels 0-1. Interleukin 10 in lungs/small intestine (mouse) UniProt AccessionID: P18893
- EC: symbol S_33; initial 0; levels 0-1. Epithelial cells in lung/intestine (mouse) for more info: http://www.ncbi.nlm.nih.gov/mesh/68004847

Logical rules
- TTSSI: level 1 if S_24 = 1 and not (S_10 = 1 or S_18 = 1); otherwise 0
   inputs: IgG (inhibits), IgA (inhibits), Bb (activates)
   Bb activates TTSSI [1]. IgG inhibits TTSSI [1]. IgA inhibits TTSSI [1].
- Th1I: level 1 if S_3 = 1; otherwise 0
   inputs: Th1II (activates)
   Th1II positively regulates Th1I [1].
- Th1II: level 1 if S_26 = 1 and S_29 = 1 and S_28 = 1; otherwise 0
   inputs: IL12II (activates), T0 (activates), DCII (activates)
   DCII in conjuction with T0 and Il12II positively regulates Th1II [1].
- PH: level 1 if S_16 = 1 and S_24 = 1; otherwise 0
   inputs: AP (activates), Bb (activates)
   AP in conjunction with Bb activate PH [1].
- IL12I: level 1 if S_26 = 1 and S_28 = 1 and not (S_20 = 1); otherwise 0
   inputs: IL4II (inhibits), T0 (activates), DCII (activates)
   DCII in conjunction with T0 positively regulates IL12I [1]. IL4II negatively regulates IL12I [1].
- IL10II: level 1 if S_32 = 1; otherwise 0
   inputs: IL10I (activates)
   IL10I positively regulates Il10II [1].
- AgAb: level 1 if S_18 = 1 and S_24 = 1 or S_10 = 1 and S_24 = 1; otherwise 0
   inputs: IgG (activates), IgA (activates), Bb (activates)
   Bb positively regulates AgAb in conjunction with IgG [1].  Bb positively regulates AgAb in conjunction with IgA [1].
- Oag: level 1 if S_24 = 1; otherwise 0
   inputs: Bb (activates)
   Bb positively regulates Oag [1].
- PIC: level 1 if S_33 = 1 and not (S_32 = 1) or S_27 = 1 and not (S_32 = 1) or S_16 = 1 and not (S_32 = 1); otherwise 0
   inputs: AP (activates), DP (activates), IL10I (inhibits), EC (activates)
   EC positively regulates PIC [1]. DP positively regulates PIC [1]. AP activates PIC [1]. IL10I negatively regulates PIC [1].
- IgA: level 1 if S_13 = 1 and S_24 = 1 or S_10 = 1 and S_24 = 1; otherwise 0
   inputs: BC (activates), IgA (activates), Bb (activates)
   Bb in conjunction with BC positively regulates IgA [1,2,3,4]. Bb in conjunction with IgA positively regulates IgA [1].
- TTSSII: level 1 if S_1 = 1; otherwise 0
   inputs: TTSSI (activates)
   TTSSI positively regulates TTSSII [1].
- Th2II: level 1 if S_26 = 1 and S_28 = 1 and not (S_29 = 1); otherwise 0
   inputs: IL12II (inhibits), T0 (activates), DCII (activates)
   DCII in conjunction with T0 activates Th2II [1]. IL12II inhibites Th2II [1].
- BC: level 1 if S_28 = 1 or S_13 = 1; otherwise 0
   inputs: T0 (activates), BC (activates)
   T0 positively regulates BC. BC positively regulates itself [1].
- MPI: level 1 if S_19 = 1 and S_24 = 1 or S_9 = 1 and S_24 = 1; otherwise 0
   inputs: IFNgI (activates), Bb (activates), PIC (activates)
   Bb in combination with PIC activates MPI [1]. Bb in combination with IFNgI activates MPI [1].
- DCI: level 1 if S_19 = 1 and S_24 = 1 or S_9 = 1 and S_24 = 1; otherwise 0
   inputs: IFNgI (activates), Bb (activates), PIC (activates)
   Bb in conjunction with IFNgI activates DCI [1]. Bb in conjunction with PIC positively regulates DCI [1].
- AP: level 1 if S_7 = 1 and S_24 = 1 and S_2 = 1 and S_14 = 1 or S_18 = 1 and S_22 = 1 and S_24 = 1 and S_2 = 1 and S_14 = 1; otherwise 0
   inputs: Th1I (activates), IgG (activates), C (activates), Bb (activates), AgAb (activates), MPI (activates)
   Bb, MPI, and Th1I in combination with C and IgG activate AP [1]. Bb, MPI, and Th11 in combination with AgAb activate AP [1].
- Th2I: level 1 if S_12 = 1; otherwise 0
   inputs: Th2II (activates)
   Th2II positively regulates Th2I [1].
- IgG: level 1 if S_18 = 1 or S_13 = 1; otherwise 0
   inputs: IgG (activates), BC (activates)
   BC positively regulates IgG [1,2,3,4]. IgG positively regulates itself [1].
- IFNgI: level 1 if S_15 = 1 and not (S_23 = 1) or S_2 = 1 and not (S_32 = 1 or S_23 = 1) or S_14 = 1 and not (S_23 = 1); otherwise 0
   inputs: Th1I (activates), IL10I (inhibits), IL4I (inhibits), MPI (activates), DCI (activates)
   Th1I positively regulates IFNgI, while IL10I negatively regulates IFNgI and is dominant over Th1I activity [1]. MPI positively regulates IFNgI [1]. DCI positively regulates IFNgI [1]. IL4I negatively regulates IFNgI [1].
- IL4II: level 1 if S_12 = 1 and not (S_30 = 1 or S_29 = 1) or S_26 = 1 and S_28 = 1 and not (S_30 = 1 or S_29 = 1); otherwise 0
   inputs: Th2II (activates), IL12II (inhibits), T0 (activates), DCII (activates), IFNgII (inhibits)
   DCII in conjunction with T0 positively regulates IL4II [1]. Th2II positively regulates IL4II [1]. IL12II negatively regulates IL4II [1]. IFNgII negatively regulates IL4II [1].
- TrI: level 1 if S_31 = 1; otherwise 0
   inputs: TrII (activates)
   TrII positively regulates TrI [1].
- C: level 1 if S_18 = 1 and S_7 = 1 or S_24 = 1 and not (S_8 = 1); otherwise 0
   inputs: IgG (activates), AgAb (activates), Bb (activates), Oag (inhibits)
   AgAb in conjunction with IgG positively regulates C [1]. Oag negatively regulates C [1]. Bb positively regulates C [1].
- IL4I: level 1 if S_20 = 1; otherwise 0
   inputs: IL4II (activates)
   IL4II positively regulates IL4I [1].
- Bb: level 1 if S_24 = 1 and not (S_4 = 1); otherwise 0
   inputs: Bb (activates), PH (inhibits)
   Bb self regulates. PH negatively regulates Bb [1].
- NE: level 1 if S_9 = 1; otherwise 0
   inputs: PIC (activates)
   PIC positively regulates NE [1].
- DCII: level 1 if S_15 = 1; otherwise 0
   inputs: DCI (activates)
   DCI positively regulates DCII [1].
- DP: level 1 if S_25 = 1 and S_1 = 1; otherwise 0
   inputs: TTSSI (activates), NE (activates)
   NE in conjuction with TTSSI positively regulate DP (DNE) [1].
- T0: level 1 if S_26 = 1; otherwise 0
   inputs: DCII (activates)
   DCII positively regulates T0 [1].
- IL12II: level 1 if S_26 = 1 and S_28 = 1 and not (S_20 = 1); otherwise 0
   inputs: IL4II (inhibits), T0 (activates), DCII (activates)
   DCII in conjunction with T0 positively regulates IL12II [1]. IL4II negatively regulates IL12II [1].
- IFNgII: level 1 if S_19 = 1; otherwise 0
   inputs: IFNgI (activates)
   IFNgI positively regulates IFNgII [1].
- TrII: level 1 if S_26 = 1 and S_28 = 1; otherwise 0
   inputs: T0 (activates), DCII (activates)
   DCII in conjunction with T0 positively regulate TrII [1].
- IL10I: level 1 if S_17 = 1 and S_1 = 1 or S_14 = 1 or S_21 = 1; otherwise 0
   inputs: Th2I (activates), TTSSI (activates), TrI (activates), MPI (activates)
   Th2I in conjunction with TTSSI positively regulates IL10I [1]. TrI positively regulates IL10I [1]. MPI positively regulates IL10I [1].
- EC: level 1 if S_24 = 1; otherwise 0
   inputs: Bb (activates)
   Bb positively regulates EC [1].